Curated chemical-gene interactions, Comparative Toxicogenomics Database
Organism: Rattus norvegicus

The compound results in decreased activity of protein:
- Cxcr2 (PMID 15302676)

Interactions in context:
- the compound inhibits the reaction [CXCL8 protein results in increased uptake of Calcium] (PMID 15302676)

Compound: reparixin (MeSH C490707)
